# SPTLC1-SPTLC3-SPTSSB (Serine palmitoyltransferase 1, O15269, Q8NFR3, Q9NUV7), Homo sapiens

Lipid metabolism enzyme curated in SwissLipids (SLC:000000005). Curated reactions: 3.

1. hexadecanoyl-CoA + L-serine + H+ => CO2 + 3-dehydro-D-sphinganine + CoA (RHEA:14762)
2. H+ + L-serine + tetradecanoyl-CoA => CO2 + 3-dehydrohexadecasphinganine(1+) + CoA (RHEA:35676)
3. H+ + octadecanoyl-CoA + L-serine => C20 3-dehydrosphinganine + CoA + CO2 (RHEA:33684)